EC 2.3.1.40: acyl-[acyl-carrier-protein]--phospholipid O-acyltransferase

Reaction catalysed:
- a 2-acyl-sn-glycero-3-phosphoethanolamine + a fatty acyl-[ACP] = a 1,2-diacyl-sn-glycero-3-phosphoethanolamine + holo-[ACP]
Class: Transferases (EC 2.-.-.-) > Acyltransferases (EC 2.3.-.-) > Transferring groups other than amino-acyl groups (EC 2.3.1.-)
Rhea reactions: a 2-acyl-sn-glycero-3-phosphoethanolamine + a fatty acyl-[ACP] = a 1,2-diacyl-sn-glycero-3-phosphoethanolamine + holo-[ACP] (RHEA:10304)

Swiss-Prot proteins (56 in 56 organisms):
- Citrobacter koseri (strain ATCC BAA-895 / CDC 4225-83 / SGSC4696): aas (A8AP56)
- Cronobacter sakazakii (strain ATCC BAA-894) (Enterobacter sakazakii): aas (A7MR36)
- Enterobacter sp. (strain 638): aas (A4WE11)
- Erwinia tasmaniensis (strain DSM 17950 / CFBP 7177 / CIP 109463 / NCPPB 4357 / Et1/99): aas (B2VFS7)
- Escherichia coli (strain 55989 / EAEC): aas (B7LF13)
- Escherichia coli (strain ATCC 8739 / DSM 1576 / NBRC 3972 / NCIMB 8545 / WDCM 00012 / Crooks): aas (B1IU08)
- Escherichia coli (strain K12 / DH10B): aas (B1XDP2)
- Escherichia coli (strain K12 / MC4100 / BW2952): aas (C4ZZY9)
- Escherichia coli (strain K12): aas (P31119)
- Escherichia coli (strain SE11): aas (B6I6W1)
- Escherichia coli (strain SMS-3-5 / SECEC): aas (B1LR34)
- Escherichia coli (strain UTI89 / UPEC): aas (Q1R7H5)
- Escherichia coli O127:H6 (strain E2348/69 / EPEC): aas (B7UHQ4)
- Escherichia coli O139:H28 (strain E24377A / ETEC): aas (A7ZQU2)
- Escherichia coli O157:H7: aas (Q8X6J8)
- Escherichia coli O157:H7 (strain EC4115 / EHEC): aas (B5Z4F4)
- Escherichia coli O17:K52:H18 (strain UMN026 / ExPEC): aas (B7N768)
- Escherichia coli O1:K1 / APEC: aas (A1AF47)
- Escherichia coli O45:K1 (strain S88 / ExPEC): aas (B7MLI2)
- Escherichia coli O6:H1 (strain CFT073 / ATCC 700928 / UPEC): aas (Q8FEA6)
- Escherichia coli O6:K15:H31 (strain 536 / UPEC): aas (Q0TDZ6)
- Escherichia coli O7:K1 (strain IAI39 / ExPEC): aas (B7NVY2)
- Escherichia coli O9:H4 (strain HS): aas (A8A3X0)
- Escherichia fergusonii (strain ATCC 35469 / DSM 13698 / CCUG 18766 / IAM 14443 / JCM 21226 / LMG 7866 / NBRC 102419 / NCTC 12128 / CDC 0568-73): aas (B7LNJ2)
- Klebsiella pneumoniae subsp. pneumoniae (strain ATCC 700721 / MGH 78578): aas (A6TDH2)
- Klebsiella variicola (strain 342) (Klebsiella pneumoniae): aas (B5XUP2)
- Pectobacterium atrosepticum (strain SCRI 1043 / ATCC BAA-672) (Erwinia carotovora subsp. atroseptica): aas (Q6D107)
- Pectobacterium carotovorum subsp. carotovorum (strain PC1): aas (C6DE43)
- Photorhabdus laumondii subsp. laumondii (strain DSM 15139 / CIP 105565 / TT01) (Photorhabdus luminescens subsp. laumondii): aas (Q7N7A9)
- Salmonella agona (strain SL483): aas (B5F4V4)
- Salmonella choleraesuis (strain SC-B67): aas (Q57KA7)
- Salmonella dublin (strain CT_02021853): aas (B5FUB9)
- Salmonella enteritidis PT4 (strain P125109): aas (B5QWU2)
- Salmonella gallinarum (strain 287/91 / NCTC 13346): aas (B5RDY6)
- Salmonella heidelberg (strain SL476): aas (B4TGR5)
- Salmonella newport (strain SL254): aas (B4T503)
- Salmonella paratyphi A (strain AKU_12601): aas (B5BFH6)
- Salmonella paratyphi A (strain ATCC 9150 / SARB42): aas (Q5PEN7)
- Salmonella paratyphi B (strain ATCC BAA-1250 / SPB7): aas (A9N3H8)
- Salmonella paratyphi C (strain RKS4594): aas (C0PXJ8)
- Salmonella schwarzengrund (strain CVM19633): aas (B4TUM9)
- Salmonella typhi: aas (Q8Z406)
- Salmonella typhimurium (strain LT2 / SGSC1412 / ATCC 700720): aas (Q8ZMA4)
- Shigella boydii serotype 18 (strain CDC 3083-94 / BS512): aas (B2TYQ5)
- Shigella flexneri: aas (Q83JV7)
- Shigella flexneri serotype 5b (strain 8401): aas (Q0T128)
- Shigella sonnei (strain Ss046): aas (Q3YY21)
- Yersinia enterocolitica serotype O:8 / biotype 1B (strain NCTC 13174 / 8081): aas (A1JPF0)
- Yersinia pestis: aas (Q74RZ6)
- Yersinia pestis (strain Pestoides F): aas (A4TLD3)
- Yersinia pestis bv. Antiqua (strain Angola): aas (A9R2S1)
- Yersinia pestis bv. Antiqua (strain Antiqua): aas (Q1CAS8)
- Yersinia pseudotuberculosis serotype I (strain IP32953): aas (Q667F1)
- Yersinia pseudotuberculosis serotype IB (strain PB1/+): aas (B2JZ75)
- Yersinia pseudotuberculosis serotype O:1b (strain IP 31758): aas (A7FFD1)
- Yersinia pseudotuberculosis serotype O:3 (strain YPIII): aas (B1JQC1)
